Automatic matches of the figure's words to Homo sapiens gene names (unchecked): SAG, BCR, APC

Caption: Model depicting how chronic exposure to SAg could elicit an autoimmune disease. Chronic colonization with SAg-producing S. aureus strains occurs in many individuals. Under suitable conditions, such colonizing strains will produce one or more SAg, which will be absorbed and bind to HLA class II molecules on B cells as well as other APC. This leads to activation of CD4+ and CD8+ T cells of diverse antigen specificities, including the self-reactive clones that are present in most individuals, as long as they express appropriate TCR Vβ family preferred by those SAg. Self-reactive T clones present among this population will undergo further rounds of activation when they encounter their cognate self-antigens presented in a classical manner by the professional APC, amplifying autoimmunity. As SAg can directly signal through MHC class II molecules on professional APC, they could induce IL-1 and IL-12 production, thereby skewing towards the pro-inflammatory Th1-type pathway. Self-reactive B cells presenting SAg would get signals through their BCR as well as receive costimulatory signals through CD40-CD40L, B7-CD28 pathways from the CD4+ T cells recognizing the SAg. Such B cells would proliferate, differentiate to plasma cells and secrete autoantibodies. Non-self reactive B cells presenting SAg would fail to undergo such activation and differentiation into plasma cells, as they would not receive signaling through their BCR. Several bacterial (such as qualitative and quantitative nature of the SAg produced, chronicity of colonization etc.,), host (genetic and non-genetic factors, such as providing conducive milieu to the colonizing strains to elaborate SAg) and other environmental factors may determine the overall outcome.
Paper: Chronic Exposure to Staphylococcal Superantigen Elicits a Systemic Inflammatory Disease Mimicking Lupus. Vaidehi R. Chowdhary, et al. J Immunol. ;189(4):2054-2062. PMC3462343, F7
Pathway figure: Model depicting how chronic exposure to SAg could elicit an autoimmune disease
